cytidine(1402) in 16S rRNA (cpd41901) in ModelSEED biochemistry

Consumed in:
- S-Adenosyl-L-methionine + cytidine(1402) in 16S rRNA <=> S-Adenosyl-homocysteine + H+ + 2'-O-methylcytidine(1402) in 16S rRNA (rxn51625)
- S-Adenosyl-L-methionine + cytidine(1402) in 16S rRNA <=> S-Adenosyl-homocysteine + H+ + N(4)-methylcytidine(1402) in 16S rRNA (rxn51626)